AMP biosynthesis via salvage pathway in Clostridium botulinum (strain Hall / ATCC 3502 / NCTC 13319 / Type A)

Class: Purine metabolism

Sub-pathway: AMP from ADP
Step 1 of 1: Adenylate kinase, gene adk (CBO3460), UniProt A5I7I5, EC 2.7.4.3
  AMP + ATP = 2 ADP [RHEA:12973]
  Location: Cytoplasm
  Evidence for the pathway: by sequence model

Sub-pathway: AMP from adenine
Step 1 of 1: Adenine phosphoribosyltransferase, gene apt (CBO3060), UniProt A5I6E1, EC 2.4.2.7
  AMP + diphosphate = 5-phospho-alpha-D-ribose 1-diphosphate + adenine [RHEA:16609]
  Location: Cytoplasm
  Evidence for the pathway: by sequence model
